Organism: Francisella tularensis subsp. tularensis (strain SCHU S4 / Schu 4)

Sub-pathway: protoheme from protoporphyrin-IX
Step 1 of 1: Ferrochelatase, gene hemH (FTT_1138), UniProt Q5NFT3, EC 4.98.1.1
  heme b + 2 H(+) = protoporphyrin IX + Fe(2+) [RHEA:22584]
  Location: Cytoplasm
  Evidence for the pathway: by sequence model

Pathway: protoheme biosynthesis (porphyrin-containing compound metabolism) in Francisella tularensis subsp. tularensis (strain SCHU S4 / Schu 4).
